Gene set: CYTOKININS_DEGRADATION
Species: Arabidopsis thaliana
Database: PlantGSEA
Description: cytokinins degradation
Collection: other

Genes (7):
CKX1, CKX2, CKX3, CKX4, CKX5, CKX6, CKX7
